Caption: Methylerythritol phosphate pathway to produce IPP and DMAPP.
Paper: Probing phosphorylation by non-mammalian isoprenoid biosynthetic enzymes using 1H–31P–31P correlation NMR spectroscopy. Ananya Majumdar, et al. Mol Biosyst. ;5(9):935-944. PMC3161243, SF1
Pathway figure: Methylerythritol phosphate pathway to produce IPP and DMAPP
